RHEA:49676: F-actin monooxygenase

Enzyme classification: EC 1.14.13.225, F-actin monooxygenase
Equation: L-methionyl(47)-[F-actin] + NADPH + O2 + H(+) = L-methionyl(47)-(R)-S-oxide-[F-actin] + NADP(+) + H2O
Left side:
- L-methionyl(47)-[F-actin]: GENERIC:12464; reactive part L-methionine residue (CHEBI:16044, position 47)
- NADPH [NADPH(4−)]: CHEBI:57783; formula C21H26N7O17P3, charge -4; SMILES NC(=O)C1=CN([C@@H]2O[C@H](COP(=O)([O-])OP(=O)([O-])OC[C@H]3O[C@@H](n4cnc5c(N)ncnc54)[C@H](OP(=O)([O-])[O-])[C@@H]3O)[C@@H](O)[C@H]2O)C=CC1
- O2 [dioxygen]: CHEBI:15379; formula O2, charge 0; SMILES O=O
- H(+) [hydron]: CHEBI:15378; formula H, charge 1; SMILES [H+]
Right side:
- L-methionyl(47)-(R)-S-oxide-[F-actin]: GENERIC:12957; reactive part L-methionine (R)-S-oxide residue (CHEBI:45764)
- NADP(+) [NADP(3−)]: CHEBI:58349; formula C21H25N7O17P3, charge -3; SMILES NC(=O)c1ccc[n+]([C@@H]2O[C@H](COP(=O)([O-])OP(=O)([O-])OC[C@H]3O[C@@H](n4cnc5c(N)ncnc54)[C@H](OP(=O)([O-])[O-])[C@@H]3O)[C@@H](O)[C@H]2O)c1
- H2O [water]: CHEBI:15377; formula H2O, charge 0; SMILES O
Reaction SMILES (left to right): *N[C@@H](CCSC)C(*)=O.NC(=O)C1=CN([C@@H]2O[C@H](COP(=O)([O-])OP(=O)([O-])OC[C@H]3O[C@@H](N4C=NC5=C4N=CN=C5N)[C@H](OP(=O)([O-])[O-])[C@@H]3O)[C@@H](O)[C@H]2O)C=CC1.O=O.[H+]>>*N[C@@H](CC[S@@](C)=O)C(*)=O.NC(=O)C1=CC=C[N+]([C@@H]2O[C@H](COP(=O)([O-])OP(=O)([O-])OC[C@H]3O[C@@H](N4C=NC5=C4N=CN=C5N)[C@H](OP(=O)([O-])[O-])[C@@H]3O)[C@@H](O)[C@H]2O)=C1.[H]O[H]
Status: approved, chemically balanced.
Gene Ontology function: GO:0120501 F-actin monooxygenase activity
Cross-references: MetaCyc RXN-17513
Specific form of: L-methionyl-[F-actin] + NADPH + O2 + H(+) = L-methionyl-(R)-S-oxide-[F-actin] + NADP(+) + H2O (RHEA:51308)

Literature: PMID:24212093, PMID:20148037, PMID:22116028
